BCCP-biotin-monomers (cpd22420) in ModelSEED biochemistry

MetaCyc BCCP-biotin-monomers

Formed in:
- ATP + BIOT + BCCP-monomers <=> PPi + AMP + BCCP-biotin-monomers (rxn19236, EC 6.3.4.15)
Consumed in:
- 2 BCCP-biotin-monomers <=> BCCP-dimers (rxn24246)